Organism: Homo sapiens

Receptors in cell-cell communication lists:
- NCR3 (Natural cytotoxicity triggering receptor 3): listed by LRdb, NicheNet v2, OmniPath ligrecextra, Ramilowski 2015, iTALK; putative; growth factor

Ligand: EGFL8
Protein name: Epidermal growth factor-like protein 8